Histidine biosynthetic pathway in C
Histidine biosynthesis, its regulation and biotechnological application in Corynebacterium glutamicum. Robert K Kulis-Horn, et al. Microb Biotechnol. 2014 Jan;7(1):5-25. PMC3896937, F1

Histidine biosynthetic pathway in C. glutamicum. PRPP, phosphoribosyl pyrophosphate; ATP; adenosine triphosphate; PPi, pyrophosphate; PR-ATP, phosphoribosyl-ATP; PR-AMP, phosphoribosyl-AMP; 5′ProFAR, 1-(5-phosphoribosyl)-5-[(5-phosphoribosylamino)methylideneamino] imidazole-4 carboxamide; PRFAR, 5-[(5-phospho-1-deoxyribulos-1-ylamino)methylideneamino]-1-(5-phosphoribosyl)imidazole-4-carboxamide; IGP, imidazole-glycerol phosphate; AICAR, 1-(5′-phosphoribosyl)-5-amino-4-imidazolecarboxamide; IAP, imidazole-acetol phosphate; Hol-P, l-histidinol phosphate; Pi, phosphate; NAD+, oxidized nicotinamide adenine dinucleotide; NADH, reduced nicotinamide adenine dinucleotide; HisG, ATP phosphoribosyltransferase; HisE, phosphoribosyl-ATP pyrophosphatase; HisI, phosphoribosyl-AMP cyclohydrolase; HisA, 5′ProFAR isomerase; HisF, synthase subunit of IGP synthase; HisH, glutaminase subunit of IGP synthase; HisB, imidazoleglycerol-phosphate dehydratase; HisC, histidinol-phosphate aminotransferase; HisN, histidinol-phosphate phosphatase; HisD, histidinol dehydrogenase.
